Signalling family: Signaling by GABA
Organism: Homo sapiens
Source: CellPhoneDB v5

Ligand -> receptor pairs (+ joins subunits):
- GABA (made or released through SLC32A1+GAD1) -> GABRA1+GABRB2 (ligand-receptor)
- GABA (made or released through SLC32A1+GAD1) -> GABRA1+GABRB2+GABRD (ligand-receptor)
- GABA (made or released through SLC32A1+GAD1) -> GABRA1+GABRB2+GABRG2 (ligand-receptor)
- GABA (made or released through SLC32A1+GAD1) -> GABRA1+GABRB3 (ligand-receptor)
- GABA (made or released through SLC32A1+GAD1) -> GABRA1+GABRB3+GABRG2 (ligand-receptor)
- GABA (made or released through SLC32A1+GAD1) -> GABRA2+GABRB3+GABRG2 (ligand-receptor)
- GABA (made or released through SLC32A1+GAD1) -> GABRA3+GABRB3+GABRE (ligand-receptor)
- GABA (made or released through SLC32A1+GAD1) -> GABRA3+GABRB3+GABRG2 (ligand-receptor)
- GABA (made or released through SLC32A1+GAD1) -> GABRA3+GABRB3+GABRQ (ligand-receptor)
- GABA (made or released through SLC32A1+GAD1) -> GABRA4+GABRB2+GABRD (ligand-receptor)
- GABA (made or released through SLC32A1+GAD1) -> GABRA4+GABRB3+GABRD (ligand-receptor)
- GABA (made or released through SLC32A1+GAD1) -> GABRA4+GABRB3+GABRG2 (ligand-receptor)
- GABA (made or released through SLC32A1+GAD1) -> GABRA5+GABRB3+GABRG2 (ligand-receptor)
- GABA (made or released through SLC32A1+GAD1) -> GABRA6+GABRB3+GABRD (ligand-receptor)
- GABA (made or released through SLC32A1+GAD1) -> GABRA6+GABRB3+GABRG2 (ligand-receptor)
- GABA (made or released through SLC32A1+GAD1) -> GABBR2 (ligand-receptor)
- GABA (made or released through SLC32A1+GAD1) -> GABBR1 (ligand-receptor)
- GABA (made or released through SLC6A1+GAD1) -> GABRA1+GABRB2 (ligand-receptor)
- GABA (made or released through SLC6A1+GAD1) -> GABRA1+GABRB2+GABRD (ligand-receptor)
- GABA (made or released through SLC6A1+GAD1) -> GABRA1+GABRB2+GABRG2 (ligand-receptor)
- GABA (made or released through SLC6A1+GAD1) -> GABRA1+GABRB3 (ligand-receptor)
- GABA (made or released through SLC6A1+GAD1) -> GABRA1+GABRB3+GABRG2 (ligand-receptor)
- GABA (made or released through SLC6A1+GAD1) -> GABRA2+GABRB3+GABRG2 (ligand-receptor)
- GABA (made or released through SLC6A1+GAD1) -> GABRA3+GABRB3+GABRE (ligand-receptor)
- GABA (made or released through SLC6A1+GAD1) -> GABRA3+GABRB3+GABRG2 (ligand-receptor)
- GABA (made or released through SLC6A1+GAD1) -> GABRA3+GABRB3+GABRQ (ligand-receptor)
- GABA (made or released through SLC6A1+GAD1) -> GABRA4+GABRB2+GABRD (ligand-receptor)
- GABA (made or released through SLC6A1+GAD1) -> GABRA4+GABRB3+GABRD (ligand-receptor)
- GABA (made or released through SLC6A1+GAD1) -> GABRA4+GABRB3+GABRG2 (ligand-receptor)
- GABA (made or released through SLC6A1+GAD1) -> GABRA5+GABRB3+GABRG2 (ligand-receptor)
- GABA (made or released through SLC6A1+GAD1) -> GABRA6+GABRB3+GABRD (ligand-receptor)
- GABA (made or released through SLC6A1+GAD1) -> GABRA6+GABRB3+GABRG2 (ligand-receptor)
- GABA (made or released through SLC6A1+GAD1) -> GABBR2 (ligand-receptor)
- GABA (made or released through SLC6A1+GAD1) -> GABBR1 (ligand-receptor)
- GABA (made or released through SLC6A11+GAD1) -> GABRA1+GABRB2 (ligand-receptor)
- GABA (made or released through SLC6A11+GAD1) -> GABRA1+GABRB2+GABRD (ligand-receptor)
- GABA (made or released through SLC6A11+GAD1) -> GABRA1+GABRB2+GABRG2 (ligand-receptor)
- GABA (made or released through SLC6A11+GAD1) -> GABRA1+GABRB3 (ligand-receptor)
- GABA (made or released through SLC6A11+GAD1) -> GABRA1+GABRB3+GABRG2 (ligand-receptor)
- GABA (made or released through SLC6A11+GAD1) -> GABRA2+GABRB3+GABRG2 (ligand-receptor)
- GABA (made or released through SLC6A11+GAD1) -> GABRA3+GABRB3+GABRE (ligand-receptor)
- GABA (made or released through SLC6A11+GAD1) -> GABRA3+GABRB3+GABRG2 (ligand-receptor)
- GABA (made or released through SLC6A11+GAD1) -> GABRA3+GABRB3+GABRQ (ligand-receptor)
- GABA (made or released through SLC6A11+GAD1) -> GABRA4+GABRB2+GABRD (ligand-receptor)
- GABA (made or released through SLC6A11+GAD1) -> GABRA4+GABRB3+GABRD (ligand-receptor)
- GABA (made or released through SLC6A11+GAD1) -> GABRA4+GABRB3+GABRG2 (ligand-receptor)
- GABA (made or released through SLC6A11+GAD1) -> GABRA5+GABRB3+GABRG2 (ligand-receptor)
- GABA (made or released through SLC6A11+GAD1) -> GABRA6+GABRB3+GABRD (ligand-receptor)
- GABA (made or released through SLC6A11+GAD1) -> GABRA6+GABRB3+GABRG2 (ligand-receptor)
- GABA (made or released through SLC6A11+GAD1) -> GABBR2 (ligand-receptor)
- GABA (made or released through SLC6A11+GAD1) -> GABBR1 (ligand-receptor)
- GABA (made or released through SLC6A12+GAD1) -> GABRA1+GABRB2 (ligand-receptor)
- GABA (made or released through SLC6A12+GAD1) -> GABRA1+GABRB2+GABRD (ligand-receptor)
- GABA (made or released through SLC6A12+GAD1) -> GABRA1+GABRB2+GABRG2 (ligand-receptor)
- GABA (made or released through SLC6A12+GAD1) -> GABRA1+GABRB3 (ligand-receptor)
- GABA (made or released through SLC6A12+GAD1) -> GABRA1+GABRB3+GABRG2 (ligand-receptor)
- GABA (made or released through SLC6A12+GAD1) -> GABRA2+GABRB3+GABRG2 (ligand-receptor)
- GABA (made or released through SLC6A12+GAD1) -> GABRA3+GABRB3+GABRE (ligand-receptor)
- GABA (made or released through SLC6A12+GAD1) -> GABRA3+GABRB3+GABRG2 (ligand-receptor)
- GABA (made or released through SLC6A12+GAD1) -> GABRA3+GABRB3+GABRQ (ligand-receptor)
- GABA (made or released through SLC6A12+GAD1) -> GABRA4+GABRB2+GABRD (ligand-receptor)
- GABA (made or released through SLC6A12+GAD1) -> GABRA4+GABRB3+GABRD (ligand-receptor)
- GABA (made or released through SLC6A12+GAD1) -> GABRA4+GABRB3+GABRG2 (ligand-receptor)
- GABA (made or released through SLC6A12+GAD1) -> GABRA5+GABRB3+GABRG2 (ligand-receptor)
- GABA (made or released through SLC6A12+GAD1) -> GABRA6+GABRB3+GABRD (ligand-receptor)
- GABA (made or released through SLC6A12+GAD1) -> GABRA6+GABRB3+GABRG2 (ligand-receptor)
- GABA (made or released through SLC6A12+GAD1) -> GABBR2 (ligand-receptor)
- GABA (made or released through SLC6A12+GAD1) -> GABBR1 (ligand-receptor)
- GABA (made or released through SLC6A13+GAD1) -> GABRA1+GABRB2 (ligand-receptor)
- GABA (made or released through SLC6A13+GAD1) -> GABRA1+GABRB2+GABRD (ligand-receptor)
- GABA (made or released through SLC6A13+GAD1) -> GABRA1+GABRB2+GABRG2 (ligand-receptor)
- GABA (made or released through SLC6A13+GAD1) -> GABRA1+GABRB3 (ligand-receptor)
- GABA (made or released through SLC6A13+GAD1) -> GABRA1+GABRB3+GABRG2 (ligand-receptor)
- GABA (made or released through SLC6A13+GAD1) -> GABRA2+GABRB3+GABRG2 (ligand-receptor)
- GABA (made or released through SLC6A13+GAD1) -> GABRA3+GABRB3+GABRE (ligand-receptor)
- GABA (made or released through SLC6A13+GAD1) -> GABRA3+GABRB3+GABRG2 (ligand-receptor)
- GABA (made or released through SLC6A13+GAD1) -> GABRA3+GABRB3+GABRQ (ligand-receptor)
- GABA (made or released through SLC6A13+GAD1) -> GABRA4+GABRB2+GABRD (ligand-receptor)
- GABA (made or released through SLC6A13+GAD1) -> GABRA4+GABRB3+GABRD (ligand-receptor)
- GABA (made or released through SLC6A13+GAD1) -> GABRA4+GABRB3+GABRG2 (ligand-receptor)
- GABA (made or released through SLC6A13+GAD1) -> GABRA5+GABRB3+GABRG2 (ligand-receptor)
- GABA (made or released through SLC6A13+GAD1) -> GABRA6+GABRB3+GABRD (ligand-receptor)
- GABA (made or released through SLC6A13+GAD1) -> GABRA6+GABRB3+GABRG2 (ligand-receptor)
- GABA (made or released through SLC6A13+GAD1) -> GABBR2 (ligand-receptor)
- GABA (made or released through SLC6A13+GAD1) -> GABBR1 (ligand-receptor)
- GABA (made or released through SLC6A6+GAD1) -> GABRA1+GABRB2 (ligand-receptor)
- GABA (made or released through SLC6A6+GAD1) -> GABRA1+GABRB2+GABRD (ligand-receptor)
- GABA (made or released through SLC6A6+GAD1) -> GABRA1+GABRB2+GABRG2 (ligand-receptor)
- GABA (made or released through SLC6A6+GAD1) -> GABRA1+GABRB3 (ligand-receptor)
- GABA (made or released through SLC6A6+GAD1) -> GABRA1+GABRB3+GABRG2 (ligand-receptor)
- GABA (made or released through SLC6A6+GAD1) -> GABRA2+GABRB3+GABRG2 (ligand-receptor)
- GABA (made or released through SLC6A6+GAD1) -> GABRA3+GABRB3+GABRE (ligand-receptor)
- GABA (made or released through SLC6A6+GAD1) -> GABRA3+GABRB3+GABRG2 (ligand-receptor)
- GABA (made or released through SLC6A6+GAD1) -> GABRA3+GABRB3+GABRQ (ligand-receptor)
- GABA (made or released through SLC6A6+GAD1) -> GABRA4+GABRB2+GABRD (ligand-receptor)
- GABA (made or released through SLC6A6+GAD1) -> GABRA4+GABRB3+GABRD (ligand-receptor)
- GABA (made or released through SLC6A6+GAD1) -> GABRA4+GABRB3+GABRG2 (ligand-receptor)
- GABA (made or released through SLC6A6+GAD1) -> GABRA5+GABRB3+GABRG2 (ligand-receptor)
- GABA (made or released through SLC6A6+GAD1) -> GABRA6+GABRB3+GABRD (ligand-receptor)
- GABA (made or released through SLC6A6+GAD1) -> GABRA6+GABRB3+GABRG2 (ligand-receptor)
- GABA (made or released through SLC6A6+GAD1) -> GABBR2 (ligand-receptor)
- GABA (made or released through SLC6A6+GAD1) -> GABBR1 (ligand-receptor)
- GABA (made or released through SLC6A8+GAD1) -> GABRA1+GABRB2 (ligand-receptor)
- GABA (made or released through SLC6A8+GAD1) -> GABRA1+GABRB2+GABRD (ligand-receptor)
- GABA (made or released through SLC6A8+GAD1) -> GABRA1+GABRB2+GABRG2 (ligand-receptor)
- GABA (made or released through SLC6A8+GAD1) -> GABRA1+GABRB3 (ligand-receptor)
- GABA (made or released through SLC6A8+GAD1) -> GABRA1+GABRB3+GABRG2 (ligand-receptor)
- GABA (made or released through SLC6A8+GAD1) -> GABRA2+GABRB3+GABRG2 (ligand-receptor)
- GABA (made or released through SLC6A8+GAD1) -> GABRA3+GABRB3+GABRE (ligand-receptor)
- GABA (made or released through SLC6A8+GAD1) -> GABRA3+GABRB3+GABRG2 (ligand-receptor)
- GABA (made or released through SLC6A8+GAD1) -> GABRA3+GABRB3+GABRQ (ligand-receptor)
- GABA (made or released through SLC6A8+GAD1) -> GABRA4+GABRB2+GABRD (ligand-receptor)
- GABA (made or released through SLC6A8+GAD1) -> GABRA4+GABRB3+GABRD (ligand-receptor)
- GABA (made or released through SLC6A8+GAD1) -> GABRA4+GABRB3+GABRG2 (ligand-receptor)
- GABA (made or released through SLC6A8+GAD1) -> GABRA5+GABRB3+GABRG2 (ligand-receptor)
- GABA (made or released through SLC6A8+GAD1) -> GABRA6+GABRB3+GABRD (ligand-receptor)
- GABA (made or released through SLC6A8+GAD1) -> GABRA6+GABRB3+GABRG2 (ligand-receptor)
- GABA (made or released through SLC6A8+GAD1) -> GABBR2 (ligand-receptor)
- GABA (made or released through SLC6A8+GAD1) -> GABBR1 (ligand-receptor)
- GABA (made or released through SLC32A1+GAD2) -> GABRA1+GABRB2 (ligand-receptor)
- GABA (made or released through SLC32A1+GAD2) -> GABRA1+GABRB2+GABRD (ligand-receptor)
- GABA (made or released through SLC32A1+GAD2) -> GABRA1+GABRB2+GABRG2 (ligand-receptor)
- GABA (made or released through SLC32A1+GAD2) -> GABRA1+GABRB3 (ligand-receptor)
- GABA (made or released through SLC32A1+GAD2) -> GABRA1+GABRB3+GABRG2 (ligand-receptor)
- GABA (made or released through SLC32A1+GAD2) -> GABRA2+GABRB3+GABRG2 (ligand-receptor)
- GABA (made or released through SLC32A1+GAD2) -> GABRA3+GABRB3+GABRE (ligand-receptor)
- GABA (made or released through SLC32A1+GAD2) -> GABRA3+GABRB3+GABRG2 (ligand-receptor)
- GABA (made or released through SLC32A1+GAD2) -> GABRA3+GABRB3+GABRQ (ligand-receptor)
- GABA (made or released through SLC32A1+GAD2) -> GABRA4+GABRB2+GABRD (ligand-receptor)
- GABA (made or released through SLC32A1+GAD2) -> GABRA4+GABRB3+GABRD (ligand-receptor)
- GABA (made or released through SLC32A1+GAD2) -> GABRA4+GABRB3+GABRG2 (ligand-receptor)
- GABA (made or released through SLC32A1+GAD2) -> GABRA5+GABRB3+GABRG2 (ligand-receptor)
- GABA (made or released through SLC32A1+GAD2) -> GABRA6+GABRB3+GABRD (ligand-receptor)
- GABA (made or released through SLC32A1+GAD2) -> GABRA6+GABRB3+GABRG2 (ligand-receptor)
- GABA (made or released through SLC32A1+GAD2) -> GABBR2 (ligand-receptor)
- GABA (made or released through SLC32A1+GAD2) -> GABBR1 (ligand-receptor)
- GABA (made or released through SLC6A1+GAD2) -> GABRA1+GABRB2 (ligand-receptor)
- GABA (made or released through SLC6A1+GAD2) -> GABRA1+GABRB2+GABRD (ligand-receptor)
- GABA (made or released through SLC6A1+GAD2) -> GABRA1+GABRB2+GABRG2 (ligand-receptor)
- GABA (made or released through SLC6A1+GAD2) -> GABRA1+GABRB3 (ligand-receptor)
- GABA (made or released through SLC6A1+GAD2) -> GABRA1+GABRB3+GABRG2 (ligand-receptor)
- GABA (made or released through SLC6A1+GAD2) -> GABRA2+GABRB3+GABRG2 (ligand-receptor)
- GABA (made or released through SLC6A1+GAD2) -> GABRA3+GABRB3+GABRE (ligand-receptor)
- GABA (made or released through SLC6A1+GAD2) -> GABRA3+GABRB3+GABRG2 (ligand-receptor)
- GABA (made or released through SLC6A1+GAD2) -> GABRA3+GABRB3+GABRQ (ligand-receptor)
- GABA (made or released through SLC6A1+GAD2) -> GABRA4+GABRB2+GABRD (ligand-receptor)
- GABA (made or released through SLC6A1+GAD2) -> GABRA4+GABRB3+GABRD (ligand-receptor)
- GABA (made or released through SLC6A1+GAD2) -> GABRA4+GABRB3+GABRG2 (ligand-receptor)
- GABA (made or released through SLC6A1+GAD2) -> GABRA5+GABRB3+GABRG2 (ligand-receptor)
- GABA (made or released through SLC6A1+GAD2) -> GABRA6+GABRB3+GABRD (ligand-receptor)
- GABA (made or released through SLC6A1+GAD2) -> GABRA6+GABRB3+GABRG2 (ligand-receptor)
- GABA (made or released through SLC6A1+GAD2) -> GABBR2 (ligand-receptor)
- GABA (made or released through SLC6A1+GAD2) -> GABBR1 (ligand-receptor)
- GABA (made or released through SLC6A11+GAD2) -> GABRA1+GABRB2 (ligand-receptor)
- GABA (made or released through SLC6A11+GAD2) -> GABRA1+GABRB2+GABRD (ligand-receptor)
- GABA (made or released through SLC6A11+GAD2) -> GABRA1+GABRB2+GABRG2 (ligand-receptor)
- GABA (made or released through SLC6A11+GAD2) -> GABRA1+GABRB3 (ligand-receptor)
- GABA (made or released through SLC6A11+GAD2) -> GABRA1+GABRB3+GABRG2 (ligand-receptor)
- GABA (made or released through SLC6A11+GAD2) -> GABRA2+GABRB3+GABRG2 (ligand-receptor)
- GABA (made or released through SLC6A11+GAD2) -> GABRA3+GABRB3+GABRE (ligand-receptor)
- GABA (made or released through SLC6A11+GAD2) -> GABRA3+GABRB3+GABRG2 (ligand-receptor)
- GABA (made or released through SLC6A11+GAD2) -> GABRA3+GABRB3+GABRQ (ligand-receptor)
- GABA (made or released through SLC6A11+GAD2) -> GABRA4+GABRB2+GABRD (ligand-receptor)
- GABA (made or released through SLC6A11+GAD2) -> GABRA4+GABRB3+GABRD (ligand-receptor)
- GABA (made or released through SLC6A11+GAD2) -> GABRA4+GABRB3+GABRG2 (ligand-receptor)
- GABA (made or released through SLC6A11+GAD2) -> GABRA5+GABRB3+GABRG2 (ligand-receptor)
- GABA (made or released through SLC6A11+GAD2) -> GABRA6+GABRB3+GABRD (ligand-receptor)
- GABA (made or released through SLC6A11+GAD2) -> GABRA6+GABRB3+GABRG2 (ligand-receptor)
- GABA (made or released through SLC6A11+GAD2) -> GABBR2 (ligand-receptor)
- GABA (made or released through SLC6A11+GAD2) -> GABBR1 (ligand-receptor)
- GABA (made or released through SLC6A12+GAD2) -> GABRA1+GABRB2 (ligand-receptor)
- GABA (made or released through SLC6A12+GAD2) -> GABRA1+GABRB2+GABRD (ligand-receptor)
- GABA (made or released through SLC6A12+GAD2) -> GABRA1+GABRB2+GABRG2 (ligand-receptor)
- GABA (made or released through SLC6A12+GAD2) -> GABRA1+GABRB3 (ligand-receptor)
- GABA (made or released through SLC6A12+GAD2) -> GABRA1+GABRB3+GABRG2 (ligand-receptor)
- GABA (made or released through SLC6A12+GAD2) -> GABRA2+GABRB3+GABRG2 (ligand-receptor)
- GABA (made or released through SLC6A12+GAD2) -> GABRA3+GABRB3+GABRE (ligand-receptor)
- GABA (made or released through SLC6A12+GAD2) -> GABRA3+GABRB3+GABRG2 (ligand-receptor)
- GABA (made or released through SLC6A12+GAD2) -> GABRA3+GABRB3+GABRQ (ligand-receptor)
- GABA (made or released through SLC6A12+GAD2) -> GABRA4+GABRB2+GABRD (ligand-receptor)
- GABA (made or released through SLC6A12+GAD2) -> GABRA4+GABRB3+GABRD (ligand-receptor)
- GABA (made or released through SLC6A12+GAD2) -> GABRA4+GABRB3+GABRG2 (ligand-receptor)
- GABA (made or released through SLC6A12+GAD2) -> GABRA5+GABRB3+GABRG2 (ligand-receptor)
- GABA (made or released through SLC6A12+GAD2) -> GABRA6+GABRB3+GABRD (ligand-receptor)
- GABA (made or released through SLC6A12+GAD2) -> GABRA6+GABRB3+GABRG2 (ligand-receptor)
- GABA (made or released through SLC6A12+GAD2) -> GABBR2 (ligand-receptor)
- GABA (made or released through SLC6A12+GAD2) -> GABBR1 (ligand-receptor)
- GABA (made or released through SLC6A13+GAD2) -> GABRA1+GABRB2 (ligand-receptor)
- GABA (made or released through SLC6A13+GAD2) -> GABRA1+GABRB2+GABRD (ligand-receptor)
- GABA (made or released through SLC6A13+GAD2) -> GABRA1+GABRB2+GABRG2 (ligand-receptor)
- GABA (made or released through SLC6A13+GAD2) -> GABRA1+GABRB3 (ligand-receptor)
- GABA (made or released through SLC6A13+GAD2) -> GABRA1+GABRB3+GABRG2 (ligand-receptor)
- GABA (made or released through SLC6A13+GAD2) -> GABRA2+GABRB3+GABRG2 (ligand-receptor)
- GABA (made or released through SLC6A13+GAD2) -> GABRA3+GABRB3+GABRE (ligand-receptor)
- GABA (made or released through SLC6A13+GAD2) -> GABRA3+GABRB3+GABRG2 (ligand-receptor)
- GABA (made or released through SLC6A13+GAD2) -> GABRA3+GABRB3+GABRQ (ligand-receptor)
- GABA (made or released through SLC6A13+GAD2) -> GABRA4+GABRB2+GABRD (ligand-receptor)
- GABA (made or released through SLC6A13+GAD2) -> GABRA4+GABRB3+GABRD (ligand-receptor)
- GABA (made or released through SLC6A13+GAD2) -> GABRA4+GABRB3+GABRG2 (ligand-receptor)
- GABA (made or released through SLC6A13+GAD2) -> GABRA5+GABRB3+GABRG2 (ligand-receptor)
- GABA (made or released through SLC6A13+GAD2) -> GABRA6+GABRB3+GABRD (ligand-receptor)
- GABA (made or released through SLC6A13+GAD2) -> GABRA6+GABRB3+GABRG2 (ligand-receptor)
- GABA (made or released through SLC6A13+GAD2) -> GABBR2 (ligand-receptor)
- GABA (made or released through SLC6A13+GAD2) -> GABBR1 (ligand-receptor)
- GABA (made or released through SLC6A6+GAD2) -> GABRA1+GABRB2 (ligand-receptor)
- GABA (made or released through SLC6A6+GAD2) -> GABRA1+GABRB2+GABRD (ligand-receptor)
- GABA (made or released through SLC6A6+GAD2) -> GABRA1+GABRB2+GABRG2 (ligand-receptor)
- GABA (made or released through SLC6A6+GAD2) -> GABRA1+GABRB3 (ligand-receptor)
- GABA (made or released through SLC6A6+GAD2) -> GABRA1+GABRB3+GABRG2 (ligand-receptor)
- GABA (made or released through SLC6A6+GAD2) -> GABRA2+GABRB3+GABRG2 (ligand-receptor)
- GABA (made or released through SLC6A6+GAD2) -> GABRA3+GABRB3+GABRE (ligand-receptor)
- GABA (made or released through SLC6A6+GAD2) -> GABRA3+GABRB3+GABRG2 (ligand-receptor)
- GABA (made or released through SLC6A6+GAD2) -> GABRA3+GABRB3+GABRQ (ligand-receptor)
- GABA (made or released through SLC6A6+GAD2) -> GABRA4+GABRB2+GABRD (ligand-receptor)
- GABA (made or released through SLC6A6+GAD2) -> GABRA4+GABRB3+GABRD (ligand-receptor)
- GABA (made or released through SLC6A6+GAD2) -> GABRA4+GABRB3+GABRG2 (ligand-receptor)
- GABA (made or released through SLC6A6+GAD2) -> GABRA5+GABRB3+GABRG2 (ligand-receptor)
- GABA (made or released through SLC6A6+GAD2) -> GABRA6+GABRB3+GABRD (ligand-receptor)
- GABA (made or released through SLC6A6+GAD2) -> GABRA6+GABRB3+GABRG2 (ligand-receptor)
- GABA (made or released through SLC6A6+GAD2) -> GABBR2 (ligand-receptor)
- GABA (made or released through SLC6A6+GAD2) -> GABBR1 (ligand-receptor)
- GABA (made or released through SLC6A8+GAD2) -> GABRA1+GABRB2 (ligand-receptor)
- GABA (made or released through SLC6A8+GAD2) -> GABRA1+GABRB2+GABRD (ligand-receptor)
- GABA (made or released through SLC6A8+GAD2) -> GABRA1+GABRB2+GABRG2 (ligand-receptor)
- GABA (made or released through SLC6A8+GAD2) -> GABRA1+GABRB3 (ligand-receptor)
- GABA (made or released through SLC6A8+GAD2) -> GABRA1+GABRB3+GABRG2 (ligand-receptor)
- GABA (made or released through SLC6A8+GAD2) -> GABRA2+GABRB3+GABRG2 (ligand-receptor)
- GABA (made or released through SLC6A8+GAD2) -> GABRA3+GABRB3+GABRE (ligand-receptor)
- GABA (made or released through SLC6A8+GAD2) -> GABRA3+GABRB3+GABRG2 (ligand-receptor)
- GABA (made or released through SLC6A8+GAD2) -> GABRA3+GABRB3+GABRQ (ligand-receptor)
- GABA (made or released through SLC6A8+GAD2) -> GABRA4+GABRB2+GABRD (ligand-receptor)
- GABA (made or released through SLC6A8+GAD2) -> GABRA4+GABRB3+GABRD (ligand-receptor)
- GABA (made or released through SLC6A8+GAD2) -> GABRA4+GABRB3+GABRG2 (ligand-receptor)
- GABA (made or released through SLC6A8+GAD2) -> GABRA5+GABRB3+GABRG2 (ligand-receptor)
- GABA (made or released through SLC6A8+GAD2) -> GABRA6+GABRB3+GABRD (ligand-receptor)
- GABA (made or released through SLC6A8+GAD2) -> GABRA6+GABRB3+GABRG2 (ligand-receptor)
- GABA (made or released through SLC6A8+GAD2) -> GABBR2 (ligand-receptor)
- GABA (made or released through SLC6A8+GAD2) -> GABBR1 (ligand-receptor)

Ligand-side genes: GAD1 (Glutamate decarboxylase 1); GAD2 (Glutamate decarboxylase 2); SLC32A1 (Vesicular inhibitory amino acid transporter); SLC6A1 (Sodium- and chloride-dependent GABA transporter 1); SLC6A11 (Sodium- and chloride-dependent GABA transporter 3); SLC6A12 (Sodium- and chloride-dependent betaine transporter); SLC6A13 (Sodium- and chloride-dependent GABA transporter 2); SLC6A6 (Sodium- and chloride-dependent taurine transporter); SLC6A8 (Sodium- and chloride-dependent creatine transporter 1)
Receptor genes: GABBR1 (Gamma-aminobutyric acid type B receptor subunit 1); GABBR2 (Gamma-aminobutyric acid type B receptor subunit 2); GABRA1 (Gamma-aminobutyric acid receptor subunit alpha-1); GABRA2 (Gamma-aminobutyric acid receptor subunit alpha-2); GABRA3 (Gamma-aminobutyric acid receptor subunit alpha-3); GABRA4 (Gamma-aminobutyric acid receptor subunit alpha-4); GABRA5 (Gamma-aminobutyric acid receptor subunit alpha-5); GABRA6 (Gamma-aminobutyric acid receptor subunit alpha-6); GABRB2 (Gamma-aminobutyric acid receptor subunit beta-2); GABRB3 (Gamma-aminobutyric acid receptor subunit beta-3); GABRD (Gamma-aminobutyric acid receptor subunit delta); GABRE (Gamma-aminobutyric acid receptor subunit epsilon); GABRG2 (Gamma-aminobutyric acid receptor subunit gamma-2); GABRQ (Gamma-aminobutyric acid receptor subunit theta)